Reaction: H(+) + NADPH + Phellandral = (1S,2S,4R)-isodihydrocarveol + NADP(+)
Mass and charge balanced.
Compounds:
- H(+) (MNXM1; mnx:PROTON), H, charge 1, SMILES [H+]
- NADPH (MNXM738702; chebi:57783), C21H26N7O17P3, charge -4, SMILES NC(=O)C1=CN([C@@H]2O[C@H](COP(=O)([O-])OP(=O)([O-])OC[C@H]3O[C@@H](N4C=NC5=C4N=CN=C5N)[C@H](OP(=O)([O-])[O-])[C@@H]3O)[C@@H](O)[C@H]2O)C=CC1
- Phellandral (MNXM74856; chebi:167401), C10H16O, charge 0, SMILES CC(C)C1CC=C(C=O)CC1
- (1S,2S,4R)-isodihydrocarveol (MNXM4907; chebi:50233), C10H18O, charge 0, SMILES C=C(C)[C@@H]1CC[C@H](C)[C@@H](O)C1
- NADP(+) (MNXM5; chebi:58349), C21H25N7O17P3, charge -3, SMILES NC(=O)C1=CC=C[N+]([C@@H]2O[C@H](COP(=O)([O-])OP(=O)([O-])OC[C@H]3O[C@@H](N4C=NC5=C4N=CN=C5N)[C@H](OP(=O)([O-])[O-])[C@@H]3O)[C@@H](O)[C@H]2O)=C1

The same reaction in each source database:
- ModelSEED: NADP + (1S,2S,4R)-Iso-dihydrocarveol = NADPH + H+ + 4-isopropylcyclohexenecarbaldehyde

Names: alcohol dehydrogenase [NAD(P)+]; ALCOHOL-DEHYDROGENASE-NADP+-RXN.c.metaexp.CPD-10029_CPD-12467_NADP_NADPH; alcohol dehydrogenase [NAD(P)]; alcohol:NAD(P)+ oxidoreductase; aldehyde reductase (NADPH/NADH); retinal reductase; alcohol dehydrogenase [NAD(P)(+)]
EC numbers: 1.1.1.71 (alcohol dehydrogenase [NAD(P)(+)])
Source identifiers: ModelSEED rxn35772
MetaNetX MNXR181108
